Caption: Possible mechanisms for ecdysteroid signaling affecting the microbiome in part-fed, virgin adult Dermacentor variabilis. The up and down arrows are indicating changes in bacteria density associated with 20E injection. 20E, 20-hydroxyecdysone; Path, pathway; Vg, vitellogenin; VgR, Vg receptor; Vn, vitellin.
Paper: Tick Ecdysteroid Hormone, Global Microbiota/Rickettsia Signaling in the Ovary versus Carcass during Vitellogenesis in Part-Fed (Virgin) American Dog Ticks, Dermacentor variabilis. Loganathan Ponnusamy, et al. Microorganisms. 2021 Jun;9(6):1242. PMC8228290, F6
Pathway figure: Tick Ecdysteroid Hormone, Global Microbiota/Rickettsia Signaling in the Ovary versus Carcass during Vitellogenesis in Part-Fed (Virgin) American Dog Ticks, Dermacentor variabilis
